alpha-meroacyl-1-mycolate (cpd16899) in ModelSEED biochemistry

formula C80H155O3, charge -1, mass 1163.0

Formed in:
- H2O + carboxy hexacosanoyl-CoA + alpha-meroacyl-1-AMP <=> CoA + CO2 + AMP + alpha-meroacyl-1-mycolate (rxn13507)
Consumed in:
- alpha-meroacyl-1-mycolate <=> mycolate compounds (all) (rxn13497)
- H+ + alpha-meroacyl-1-mycolate + Polyprenyl-mannose <=> H2O + alpha-meroacyl-1-mycolate-ppm (rxn13520)